A KEGG ortholog group

[Reactions catalysed]
- (S)-Ureidoglycolate <=> Glyoxylate + Urea (R00776)

[Pathways]
- Purine metabolism (map00230)
- Metabolic pathways (map01100)

[Functional classification]
- Enzymes > 4. Lyases > 4.3  Carbon-nitrogen lyases > 4.3.2  Amidine-lyases > 4.3.2.3  this ortholog

Name of this ortholog: ureidoglycolate lyase
KEGG ortholog K01483
Symbol: allA
EC: 4.3.2.3

[Genes in model organisms]
- Saccharomyces cerevisiae (budding yeast): DAL3
- Escherichia coli K-12 MG1655: allA
- Schizosaccharomyces pombe (fission yeast): dal1
- Pseudomonas aeruginosa PAO1: PA1514

[Cross-references]
- COG: COG3194
- GO: 0050385

[References]
- Cusa E et al. Genetic analysis of a chromosomal region containing genes required for assimilation of allantoin nitrogen and linked glyoxylate metabolism in Escherichia coli. J Bacteriol 181:7479-84 (1999) doi:10.1128/JB.181.24.7479-7484.1999
- Werner AK et al. Ureide catabolism in Arabidopsis thaliana and Escherichia coli. Nat Chem Biol 6:19-21 (2010) doi:10.1038/nchembio.265
